# Receptor activity-modifying protein 1 (gene RAMP1, UniProt O60894, HMDBP12705); also called Calcitonin-receptor-like receptor activity-modifying protein 1, CRLR activity-modifying protein 1

Organism: Homo sapiens
Specific function: Transports the calcitonin gene-related peptide type 1 receptor (CALCRL) to the plasma membrane. Acts as a receptor for calcitonin-gene-related peptide (CGRP) together with CALCRL.
Domains: RAMP (PF04901)

## Pathways
Vascular smooth muscle contraction (map04270)

## Associated metabolites
Calcitonin gene-related peptide; Calcitonin

## Gene Ontology
Biological process: positive regulation of protein binding; calcium ion transport; protein transport; intracellular protein transport; amylin receptor signaling pathway; G-protein coupled receptor signaling pathway; cellular response to hormone stimulus; negative regulation of inflammatory response to antigenic stimulus; protein localization to plasma membrane; regulation of G-protein coupled receptor protein signaling pathway; positive regulation of protein glycosylation; calcitonin gene-related peptide receptor signaling pathway; angiogenesis; receptor internalization; adenylate cyclase-activating G-protein coupled receptor signaling pathway
Cellular component: amylin receptor complex 1; CGRP receptor complex; plasma membrane; extracellular space; integral to plasma membrane; cell surface; receptor complex
Molecular function: calcitonin gene-related peptide receptor activity; coreceptor activity; amylin receptor activity; calcitonin gene-related peptide binding

## References
PMID 15489334, PMID 9620797, PMID 18725456, PMID 20826335